# HERK1, receptor-like protein kinase HERK 1 (Arabidopsis thaliana)

Lipid-related gene in the LIPID MAPS Proteome Database (LMP011239). Gene ID 823774. UniProt Q9LX66.

Synonyms: hercules receptor kinase 1; HERK1
EC Number: 2.7.11.-
Summary: Encodes HERCULES1 (HERK1), a receptor kinase regulated by Brassinosteroids and required for cell elongation during vegetative growth.
GO function: ATP binding (IEA); protein kinase activity (IDA); protein serine/threonine kinase activity (IEA)
GO process: brassinosteroid mediated signaling pathway (IGI); post-embryonic development (IGI); regulation of unidimensional cell growth (IGI); response to brassinosteroid (IGI); unidimensional cell growth (IGI)
GO component: integral component of membrane (IEA); plasma membrane (IDA); plasmodesma (IDA)
Domains: Concanavalin A-like lectin/glucanase domain; Malectin-like carbohydrate-binding domain; Protein kinase domain; Protein kinase, ATP binding site; Protein kinase-like domain; Serine-threonine/tyrosine-protein kinase catalytic domain; Serine/threonine-protein kinase, active site